EC 2.3.1.274: phosphate acyltransferase (BRENDA)
MetaCyc pathways: CDP-diacylglycerol biosynthesis III

Protein in Bacillus subtilis: plsX (P71018) [Yoshimura 2007, Sastre 2016, Jiang 2020, Sastre 2020]
Natural substrates and products in Bacillus subtilis: palmitoyl-[acyl-carrier protein] + phosphate <=> palmitoyl phosphate + holo-[acyl-carrier protein] [Jiang 2020]; an acyl-[acyl-carrier protein] + phosphate -> an acyl phosphate + an [acyl-carrier protein] [Sastre 2020]
Substrates and products in Bacillus subtilis: an acyl-[acyl-carrier protein] + phosphate <=> an acyl phosphate + an [acyl-carrier protein] [Jiang 2020]; palmitoyl-[acyl-carrier protein] + phosphate <=> palmitoyl phosphate + holo-[acyl-carrier protein] (the reverse reaction is highly preferred) [Jiang 2020]; the wild-type enzyme binds to 1,2-dimiristoyl-sn-glycero-3-phospho-(1'-rac glycerol) (DMPG) large unilamellar vesicles (LUVs), it also binds to LUVs made with anionic phospholipid (phosphatidylserine, 1,2-dimyristoyl-sn-glycero-3-phospho-L-serine (DMPS)), but does not bind to LUVs made with a zwitterionic lipid (phosphatidylcholine, 1,2-dimyristoyl-sn-glycero-3-phosphocholine (DMPC)) highlighting the importance of electrostatic interactions for PlsX-membrane association [Sastre 2020]
KM in Bacillus subtilis: steady-state kinetics of enzyme PlsX [Jiang 2020]; 0.00039 mM for holo-[acyl-carrier protein] (pH 7.5, 37°C, recombinant wild-type enzyme) [Jiang 2020]; 0.00108 mM for palmitoyl-[acyl-carrier protein] (pH 7.5, 37°C, mutant E236A) [Jiang 2020]; 0.00124 mM for palmitoyl-[acyl-carrier protein] (pH 7.5, 37°C, mutant E209A) [Jiang 2020]; 0.00135 mM for palmitoyl-[acyl-carrier protein] (pH 7.5, 37°C, mutant E181A) [Jiang 2020]; 0.00139 mM for palmitoyl-[acyl-carrier protein] (pH 7.5, 37°C, mutant K184R) [Jiang 2020]; 0.0014 mM for palmitoyl-[acyl-carrier protein] (pH 7.5, 37°C, recombinant wild-type enzyme) [Jiang 2020]; 0.00143 mM for palmitoyl-[acyl-carrier protein] (pH 7.5, 37°C, mutant K233A) [Jiang 2020]; 0.00149 mM for palmitoyl-[acyl-carrier protein] (pH 7.5, 37°C, mutant K184A) [Jiang 2020]; 0.0017 mM for palmitoyl-[acyl-carrier protein] (pH 7.5, 37°C, mutant R114A) [Jiang 2020]; 0.00202 mM for palmitoyl-[acyl-carrier protein] (pH 7.5, 37°C, mutant K184Q) [Jiang 2020]; 0.00304 mM for palmitoyl-[acyl-carrier protein] (pH 7.5, 37°C, mutant N229Q) [Jiang 2020]; 0.00336 mM for palmitoyl-[acyl-carrier protein] (pH 7.5, 37°C, mutant R120A) [Jiang 2020]; 0.0037 mM for palmitoyl phosphate (pH 7.5, 37°C, recombinant wild-type enzyme) [Jiang 2020]; 0.0045 mM for palmitoyl-[acyl-carrier protein] (pH 7.5, 37°C, mutant R73A) [Jiang 2020]; 0.006 mM for palmitoyl-[acyl-carrier protein] (pH 7.5, 37°C, mutant N229A) [Jiang 2020]; 0.052 mM for phosphate (pH 7.5, 37°C, mutant K184R) [Jiang 2020]; 0.093 mM for phosphate (pH 7.5, 37°C, mutant E209A) [Jiang 2020]; 0.104 mM for phosphate (pH 7.5, 37°C, recombinant wild-type enzyme) [Jiang 2020]; 0.111 mM for phosphate (pH 7.5, 37°C, mutant R73A) [Jiang 2020]; 0.126 mM for phosphate (pH 7.5, 37°C, mutant N229Q) [Jiang 2020]; 0.127 mM for phosphate (pH 7.5, 37°C, mutant R114A) [Jiang 2020]; 0.131 mM for phosphate (pH 7.5, 37°C, mutant R120A) [Jiang 2020]; 0.136 mM for phosphate (pH 7.5, 37°C, mutant K233A) [Jiang 2020]; 0.151 mM for phosphate (pH 7.5, 37°C, mutant E236A) [Jiang 2020]; 0.239 mM for phosphate (pH 7.5, 37°C, mutant E181A) [Jiang 2020]; 0.267 mM for phosphate (pH 7.5, 37°C, mutant N229A) [Jiang 2020]; 0.425 mM for phosphate (pH 7.5, 37°C, mutant K184Q) [Jiang 2020]; 0.802 mM for phosphate (pH 7.5, 37°C, mutant K184A) [Jiang 2020]
kcat in Bacillus subtilis: 0.001 s-1 for phosphate (pH 7.5, 37°C, mutant N229A) [Jiang 2020]; 0.001 s-1 for palmitoyl-[acyl-carrier protein] (pH 7.5, 37°C, mutant N229A) [Jiang 2020]; 0.00127 s-1 for palmitoyl-[acyl-carrier protein] (pH 7.5, 37°C, recombinant wild-type enzyme) [Jiang 2020]; 0.002 s-1 for palmitoyl-[acyl-carrier protein] (pH 7.5, 37°C, mutant K184A) [Jiang 2020]; 0.0023 s-1 for phosphate (pH 7.5, 37°C, mutant K184A) [Jiang 2020]; 0.0025 s-1 for palmitoyl-[acyl-carrier protein] (pH 7.5, 37°C, mutant K184Q) [Jiang 2020]; 0.0028 s-1 for phosphate (pH 7.5, 37°C, mutant K184Q) [Jiang 2020]; 0.003 s-1 for palmitoyl-[acyl-carrier protein] (pH 7.5, 37°C, mutant K233A) [Jiang 2020]; 0.0033 s-1 for phosphate (pH 7.5, 37°C, mutant E209A) [Jiang 2020]; 0.0033 s-1 for phosphate (pH 7.5, 37°C, mutant K233A) [Jiang 2020]; 0.0036 s-1 for palmitoyl-[acyl-carrier protein] (pH 7.5, 37°C, mutant E209A) [Jiang 2020]; 0.0042 s-1 for palmitoyl-[acyl-carrier protein] (pH 7.5, 37°C, mutant E236A) [Jiang 2020]; 0.0043 s-1 for phosphate (pH 7.5, 37°C, mutant E181A) [Jiang 2020]; 0.0045 s-1 for palmitoyl-[acyl-carrier protein] (pH 7.5, 37°C, mutant E181A) [Jiang 2020]; 0.0045 s-1 for phosphate (pH 7.5, 37°C, mutant E236A) [Jiang 2020]; 0.0067 s-1 for palmitoyl-[acyl-carrier protein] (pH 7.5, 37°C, mutant K184R) [Jiang 2020]; 0.0068 s-1 for phosphate (pH 7.5, 37°C, mutant K184R) [Jiang 2020]; 0.0103 s-1 for phosphate (pH 7.5, 37°C, recombinant wild-type enzyme) [Jiang 2020]; 0.012 s-1 for palmitoyl-[acyl-carrier protein] (pH 7.5, 37°C, mutant R114A) [Jiang 2020]; 0.012 s-1 for phosphate (pH 7.5, 37°C, mutant R73A) [Jiang 2020]; 0.0125 s-1 for phosphate (pH 7.5, 37°C, mutant N229Q) [Jiang 2020]; 0.0142 s-1 for palmitoyl-[acyl-carrier protein] (pH 7.5, 37°C, mutant R73A) [Jiang 2020]; 0.0145 s-1 for palmitoyl-[acyl-carrier protein] (pH 7.5, 37°C, mutant N229Q) [Jiang 2020]; 0.122 s-1 for phosphate (pH 7.5, 37°C, mutant R114A) [Jiang 2020]; 0.123 s-1 for phosphate (pH 7.5, 37°C, mutant R120A) [Jiang 2020]; 0.128 s-1 for palmitoyl-[acyl-carrier protein] (pH 7.5, 37°C, mutant R120A) [Jiang 2020]; 2.467 s-1 for holo-[acyl-carrier protein] (pH 7.5, 37°C, recombinant wild-type enzyme) [Jiang 2020]; 2.783 s-1 for palmitoyl phosphate (pH 7.5, 37°C, recombinant wild-type enzyme) [Jiang 2020]
kcat/KM in Bacillus subtilis: 0.099 mM-1 s-1 for phosphate (pH 7.5, 37°C, recombinant wild-type enzyme) [Jiang 2020]; 0.907 mM-1 s-1 for palmitoyl-[acyl-carrier protein] (pH 7.5, 37°C, recombinant wild-type enzyme) [Jiang 2020]; 752.3 mM-1 s-1 for palmitoyl phosphate (pH 7.5, 37°C, recombinant wild-type enzyme) [Jiang 2020]; 6325.6 mM-1 s-1 for holo-[acyl-carrier protein] (pH 7.5, 37°C, recombinant wild-type enzyme) [Jiang 2020]
Function in Bacillus subtilis: metabolism (the enzyme is involved in phospholipid biosynthesis) [Yoshimura 2007]; malfunction depletion of PlsX does not affect cell division if phospholipid synthesis is maintained by an alternative enzyme [Sastre 2016]; metabolism PlsX is a central enzyme of phospholipid synthesis in bacteria, converting acyl-ACP to acyl-phosphate on the pathway to phosphatidic acid formation. PlsX plays a key role in the coordination of fatty acid and phospholipid synthesis [Sastre 2016]; substrate recognition and catalytic mechanism of phosphate acyltransferase PlsX, docking simulation, detailed overview. Conservation of potential active-site residues, sequence comparisons. The suspected ACP docking site is formed by Arg73 and Arg120 [Jiang 2020]; malfunction (phospholipid synthesis is severely hampered in cells in which PlsX is detached from the membrane, these cells accumulate free fatty acids. The same mutations do not affect PlsX transacylase activity. Both inhibition of phospholipid synthesis and changes in membrane potential perturbes PlsX localization. Removal of PlsX from the membrane blocks phospholipid synthesis and leads to free fatty acid accumulation and growth impairment of cells) [Sastre 2020]; metabolism (PlsX is the first enzyme in the pathway that produces phosphatidic acid in Gram-positive bacteria. It synthesizes acylphosphate from acyl-acyl carrier protein (acyl-ACP) and is also involved in coordinating phospholipid and fatty acid biosyntheses. Membrane association is required for the proper delivery of PlsX's product to PlsY, the next enzyme in the phosphatidic acid pathway) [Sastre 2020]; physiological function (the phosphatidic acid pathway enzyme PlsX plays both catalytic and channeling roles in bacterial phospholipid synthesis, it acts both as a catalyst and as a chaperone protein that mediates substrate channeling into the pathway. Propermembraneassociation is required for PlsX function in vivo but not for catalysis in vitro) [Sastre 2020]
Localisation in Bacillus subtilis: the enzyme is uniformly distributed on the membrane of most cells, but occasionally appears as membrane foci as well. Foci and homogenous patterns seem freely interconvertible but the prevalence of the uniform staining suggests that PlsX does not need to localize to specific sites to function correctly. PlsX's foci show no obvious periodicity of localization and do not colocalize with the divisome [Sastre 2016]; membrane (a peripheral membrane enzyme, PlsX binds directly to lipid bilayers, its membrane anchoring moiety is identified (using fluorescence microscopy, liposome sedimentation, differential scanning calorimetry, and activity assays), consisting of a hydrophobic loop located at the tip of two amphipathic dimerization helices. PlsX association with the membrane is independent of PlsY. Dimerization of PlsX is important for membrane interaction) [Sastre 2020]
Variants in Bacillus subtilis: E236A (site-directed mutagenesis) [Jiang 2020]; K184A (site-directed mutagenesis) [Jiang 2020]; K184Q (site-directed mutagenesis) [Jiang 2020]; K184R (site-directed mutagenesis) [Jiang 2020]; K233A (site-directed mutagenesis) [Jiang 2020]; N229A (site-directed mutagenesis, the mutation causes the greatest kcat decrease by more than 10fold and increases KM by 4.4 and 2.6fold for palmitoyl-ACP and phosphate, respectively) [Jiang 2020]; N229Q (site-directed mutagenesis, most of the catalytic activity of mutant N229A is recovered with a 2.2fold KM increase for palmitoyl-ACP when glutamine is introduced into the mutated position in N229Q) [Jiang 2020]; R114A (site-directed mutagenesis, the catalytic activity of the negative control mutant protein R114A is essentially the same compared to wild-type enzyme for both substrates) [Jiang 2020]; R120A (site-directed mutagenesis, the mutation causes a significant 3.3fold increase in KM for palmitoyl-ACP without adverse effect on other kinetic constants) [Jiang 2020]; R73A (site-directed mutagenesis, the mutation causes a significant 2.5fold increase in KM for palmitoyl-ACP without adverse effect on other kinetic constants) [Jiang 2020]; R73A/R120A (site-directed mutagenesis, the double mutation diminishes the enzyme activity to an undetectable level) [Jiang 2020]; K264A (site-directed mutagenesis, mutation in the alpha10 helix, the mutant shows unaffected lipid binding) [Sastre 2020]; K271A (site-directed mutagenesis, mutation in the alpha10 helix, the mutant shows unaffected lipid binding) [Sastre 2020]; L235X (site-directed mutagenesis, PlsXL235E in which a conserved Leu in the middle of alpha9 is mutated to a negatively charged Glu residue) [Sastre 2020]; L254E (site-directed mutagenesis, mutation in the hydrophobic loop, the mutant shows impaired lipid binding) [Sastre 2020]; L258E/A259E (site-directed mutagenesis, mutation in the hydrophobic loop, mutant shows impaired lipid binding) [Sastre 2020]; construction of mutant PlsXAH(+2) in which two residues (Ala-Glu) are inserted between Ile242 and Phe243 to maintain the helicity but destroy the polar-apolar residue phasing of alpha9, and of mutant PlsXAH(+3) in which the insertion of three residues (Glu-Glu-Leu) between Ile242 and Phe243 should maintain both the helicity and the amphipathic phasing of alpha9. Significant changes in the elution pattern are observed for mutants PlsXAH(+2) and PlsXL235E, which display retention times corresponding to the monomer, in addition to large aggregates. In contrast, mutant PlsXAH(+3) behaves as a mixture of both monomeric and dimeric species. The two mutants that no longer dimerize, show severely compromised membrane localization, as inferred by their cytoplasmic staining. Propermembraneassociation is required for PlsX function in vivo but not for catalysis in vitro [Sastre 2020]
Variants in Bacillus subtilis: V262E (site-directed mutagenesis, mutation in the hydrophobic loop, mutant shows impaired lipid binding) [Sastre 2020]
Subunits in Bacillus subtilis: dimer (2 * 40000, SDS-PAGE) [Sastre 2020]; dimerization of PlsX is important for membrane interaction. The enzyme dimer is maintained mostly by interactions involving helices alpha9 and alpha10, which flank the hydrophobic loop responsible for membrane insertion [Sastre 2020]
pH optimum in Bacillus subtilis: 7.5 (assay at) [Jiang 2020]
Temperature optimum in Bacillus subtilis: 37 °C (assay at) [Jiang 2020]
Cloning in Bacillus subtilis: gene plsXX, recombinant expression of wild-type and mutant enzymes in Escherichia coli strain C43(DE3) [Jiang 2020]; gene plsX, recombinant expression of C-terminally His6-tagged wild-type and mutant enzymes [Sastre 2020]
Purification in Bacillus subtilis: recombinant wild-type and mutant enzymes from Escherichia coli strain C43(DE3) [Jiang 2020]
Names used in Bacillus subtilis: PlsX protein [Yoshimura 2007]; acyl-ACP:phosphate transacylase PlsX [Sastre 2016]; phosphate: acyl-ACP acyltransferase [Jiang 2020]; phosphate: acyl-acyl carrier protein acyltransferase [Jiang 2020]; plsX [Jiang 2020, Sastre 2020]; acyl-ACP:phosphate transacylase [Sastre 2020]

Protein in Synechocystis sp. PCC 6803: plsX (P73950) [Kaczmarzyk 2018, Towijit 2018, Matsumoto 2020]
Natural substrates and products in Synechocystis sp. PCC 6803: an acyl-[acyl-carrier protein] + phosphate -> an acyl phosphate + an [acyl-carrier protein] [Matsumoto 2020]
Substrates and products in Synechocystis sp. PCC 6803: hexadecanoyl-[acyl-carrier protein] + phosphate -> hexadecanoyl phosphate + an [acyl-carrier protein] (the enzyme is involved in phosphatidic acid synthesis) [Kaczmarzyk 2018]; octadecanoyl-[acyl-carrier protein] + phosphate -> octadecanoyl phosphate + an [acyl-carrier protein] [Kaczmarzyk 2018]
Function in Synechocystis sp. PCC 6803: malfunction (repression of slr1510 increases octadecanol productivity threefold over the base strain. Accumulation of fatty alcohols impairs growth, alters the membrane composition, and causes a build-up of reactive oxygen species) [Kaczmarzyk 2018]; metabolism (the enzyme is involved in phosphatidic acid synthesis) [Kaczmarzyk 2018]; metabolism (cooverexpression of native phospholipid-biosynthetic genes plsX and plsC enhances lipid production in Synechocystis sp. PCC 6803) [Towijit 2018]; evolution (in cyanobacteria, GPAT genes are not found and, instead, genes coding for enzymes in the acyl-phosphate dependent lyso-PA synthetic pathway (plsX and plsY) are conserved. The PlsX/Y dependent lyso-PA synthetic pathway is essential in cyanobacteria, but can be replaced by acyl-ACP dependent GPAT from Escherichia coli (plsB) and Arabidopsis thaliana (ATS1). No homologue of the plant genes GPAT and LPAT is found in cyanobacteria genomes) [Matsumoto 2020]; metabolism (plsX and plsY genes are essential in Synechocystis sp. PCC 6803, the PlsX/Y pathway is unique for lyso-phosphatidic acid (lyso-PA) synthesis in Synechocystis sp. PCC 6803. PlsX delivers the acyl phosphates for lyso-PA synthesis that are utilized for the activity of PlsY) [Matsumoto 2020]; physiological function (plsX gene is essential for lyso-phosphatidic acid (lyso-PA) synthesis in Synechocystis sp. PCC 6803. PlsX catalyzes conversion of acyl-CoA to acyl phosphate, and PlsY transfers the fatty acid of acyl phosphate to the sn-1 position of glycerol-3-phosphate to produce lyso-PA) [Matsumoto 2020]
Variants in Synechocystis sp. PCC 6803: generation of a knockout mutant DELTAplsX in Synechocystis sp. PCC 6803 or of a null mutant of both genes plsX and plsY is not successful, while a knockout mutant of plsY can be isolated [Matsumoto 2020]
Cloning in Synechocystis sp. PCC 6803: cooverexpression of native phospholipid-biosynthetic genes plsX and plsC enhances lipid production in Synechocystis sp. PCC 6803 [Towijit 2018]; gene plsX or slr1510, subcloning into the ApaI site of the resulting a KO vector for plsX, genotyping of the mutant [Matsumoto 2020]
Names used in Synechocystis sp. PCC 6803: phosphate acyltransferase PlsX [Kaczmarzyk 2018]; slr1510 [Kaczmarzyk 2018, Matsumoto 2020]; plsX [Matsumoto 2020]

Protein in Enterococcus faecalis: plsX (Q82ZE8) [Kim 2009]; studied in [Zou 2022]
Natural substrates and products in Enterococcus faecalis: acyl-[acyl-carrier protein] + phosphate -> acyl phosphate + an [acyl-carrier protein] [Zou 2022]; oleate-[acyl-carrier protein] + phosphate -> oleoyl phosphate + [acyl-carrier protein] [Zou 2022]
Function in Enterococcus faecalis: metabolism (the enzyme coordinates the production of fatty acids and membrane phospholipids) [Kim 2009]; malfunction (fatty acid auxotrophy is caused by loss of plsX. Loss of the PlsX pathway blocks FabT-dependent transcriptional repression in the presence of oleic acid. Accumulation of acyl-AcpA due to a lack of PlsX will bind FabT, thereby decreasing the expression of both FabT and AcpA. Deletion of fabT decreases Enterococcus faecalis incorporation of exogenous fatty acids) [Zou 2022]; metabolism (the phospholipid acyl chains of Enterococcus faecalis can be derived either by de novo synthesis or by incorporation of exogenous fatty acids through the fatty acid kinase complex (Fak)-phosphate acyltransferase (PlsX) pathway. Exogenous fatty acids enter the cells probably by diffusion and are activated by the Fak system which produces acyl-phosphates. The acyl-phosphates can either be directly utilized by the glycerol-3-phosphate acyltransferase PlsY (EC 2.3.1.275) or converted to acyl-ACP by the phosphate acyltransferase PlsX to provide the substrate for the second acyltransferase PlsC to produce phosphatidic acid. Exogenous fatty acids suppress fatty acid synthesis through the transcriptional repressor FabT, the loss of which eliminated regulation of de novo fatty acid biosynthesis and resulted in decreased incorporation of exogenous unsaturated fatty acids) [Zou 2022]; physiological function (the phospholipid acyl chains of Enterococcus faecalis can be derived either by de novo synthesis or by incorporation of exogenous fatty acids through the fatty acid kinase complex (Fak)-phosphate acyltransferase (PlsX) pathway. The PlsX phosphate acyltransferase plays a central role in modulating fatty acid synthesis in the presence of exogeneous fatty acids) [Zou 2022]
Expression in Enterococcus faecalis: up-regulated (purified FabT bound to the promoters of several fatty acid synthesis genes, that contain a specific palindromic sequence and binding, is enhanced by acylated derivatives of acyl carrier protein B (acyl-AcpB)) [Zou 2022]
Variants in Enterococcus faecalis: generation of a DELTAplsX strain, fatty acid auxotrophy is caused by loss of plsX. Growth of the mutant strain, where fab genes are poorly expressed, is restored by the addition of exogenous oleic acid, phenotype, overview. Complementation with a plasmid borne wild-type plsX gene only partially restores transcriptional repression of fab genes in the presence of oleic acid [Zou 2022]
Crystal structure in Enterococcus faecalis: vapor diffusion in hanging drops by mixing 0.001 ml of the protein solution (15 mg/ml) with 0.001 ml of 0.1 M HEPES pH 7.5, 15% Ethanol, 0.2 M MgCl2, and equilibrated at 295 K over 0.5 ml of this solution. The crystals belong to the orthorhombic space group P2(1)2(1)2(1) with unit cell dimensions of a = 62.36 A, b = 82.42 A, c = 147.24 A, a = b = c = 90° [Kim 2009]
Cloning in Enterococcus faecalis: gene plsX, recombinant overexpression of His-tagged enzyme in Escherichia coli strain Rosetta [Zou 2022]
Purification in Enterococcus faecalis: recombinant His-tagged enzyme from Escherichia coli strain Rosetta by nickel affinity chromatography and dialysis [Zou 2022]
Names used in Enterococcus faecalis: plsX [Kim 2009, Zou 2022]

Protein in Streptococcus pneumoniae: plsX (Q8DRN3) [Lu 2006]
Substrates and products in Streptococcus pneumoniae: hexadecanoyl-[acyl-carrier protein] + phosphate -> hexadecanoyl phosphate + an [acyl-carrier protein] (the enzyme is involved in phosphatidic acid synthesis) [Lu 2006]; the enzyme is specific for acyl-ACP, and acyl-CoA and free fatty acid are not substrates [Lu 2006]
Metals and ions in Streptococcus pneumoniae: Mg2+ (activity is modestly enhanced by Mg2+ but does not require a divalent cation) [Lu 2006]
KM in Streptococcus pneumoniae: 0.14 mM for phosphate (pH 7.4, 37°C) [Lu 2006]; 0.3 mM for hexadecanoyl-[acyl-carrier protein] (pH 7.4, 37°C) [Lu 2006]
Cloning in Streptococcus pneumoniae: expression in Escherichia coli [Lu 2006]
Names used in Streptococcus pneumoniae: plsX [Lu 2006]; SPR0037 [Lu 2006]

Protein in Bacillus subtilis 168: plsX (P71018) [Yoshimura 2007, Jiang 2020, Sastre 2020]; / PY79 P71018 [Sastre 2016]
Natural substrates and products in Bacillus subtilis 168: palmitoyl-[acyl-carrier protein] + phosphate <=> palmitoyl phosphate + holo-[acyl-carrier protein] [Jiang 2020]; an acyl-[acyl-carrier protein] + phosphate -> an acyl phosphate + an [acyl-carrier protein] [Sastre 2020]
Substrates and products in Bacillus subtilis 168: an acyl-[acyl-carrier protein] + phosphate <=> an acyl phosphate + an [acyl-carrier protein] [Jiang 2020]; palmitoyl-[acyl-carrier protein] + phosphate <=> palmitoyl phosphate + holo-[acyl-carrier protein] (the reverse reaction is highly preferred) [Jiang 2020]; the wild-type enzyme binds to 1,2-dimiristoyl-sn-glycero-3-phospho-(1'-rac glycerol) (DMPG) large unilamellar vesicles (LUVs), it also binds to LUVs made with anionic phospholipid (phosphatidylserine, 1,2-dimyristoyl-sn-glycero-3-phospho-L-serine (DMPS)), but does not bind to LUVs made with a zwitterionic lipid (phosphatidylcholine, 1,2-dimyristoyl-sn-glycero-3-phosphocholine (DMPC)) highlighting the importance of electrostatic interactions for PlsX-membrane association [Sastre 2020]

Protein in Escherichia coli: studied in [Yoshimura 2007]
Function in Escherichia coli: metabolism (the enzyme is involved in phospholipid biosynthesis) [Yoshimura 2007]
Names used in Escherichia coli: PlsX protein [Yoshimura 2007]

Protein in Streptococcus pneumoniae ATCC BAA-255: plsX (Q8DRN3) [Lu 2006]
Substrates and products in Streptococcus pneumoniae ATCC BAA-255: hexadecanoyl-[acyl-carrier protein] + phosphate -> hexadecanoyl phosphate + an [acyl-carrier protein] (the enzyme is involved in phosphatidic acid synthesis) [Lu 2006]; the enzyme is specific for acyl-ACP, and acyl-CoA and free fatty acid are not substrates [Lu 2006]

Protein in Enterococcus faecalis FA2-2: studied in [Zou 2022]
Natural substrates and products in Enterococcus faecalis FA2-2: acyl-[acyl-carrier protein] + phosphate -> acyl phosphate + an [acyl-carrier protein] [Zou 2022]; oleate-[acyl-carrier protein] + phosphate -> oleoyl phosphate + [acyl-carrier protein] [Zou 2022]

Protein in Bacillus subtilis PY79: plsX (P71018) [Sastre 2020]
Natural substrates and products in Bacillus subtilis PY79: an acyl-[acyl-carrier protein] + phosphate -> an acyl phosphate + an [acyl-carrier protein] [Sastre 2020]
Substrates and products in Bacillus subtilis PY79: the wild-type enzyme binds to 1,2-dimiristoyl-sn-glycero-3-phospho-(1'-rac glycerol) (DMPG) large unilamellar vesicles (LUVs), it also binds to LUVs made with anionic phospholipid (phosphatidylserine, 1,2-dimyristoyl-sn-glycero-3-phospho-L-serine (DMPS)), but does not bind to LUVs made with a zwitterionic lipid (phosphatidylcholine, 1,2-dimyristoyl-sn-glycero-3-phosphocholine (DMPC)) highlighting the importance of electrostatic interactions for PlsX-membrane association [Sastre 2020]

Protein in Enterococcus faecalis ATCC 700802: plsX (Q82ZE8) [Kim 2009]

References:
[Yoshimura 2007] Yoshimura, M.; Oshima, T.; Ogasawara, N. Involvement of the YneS/YgiH and PlsX proteins in phospholipid biosynthesis in both Bacillus subtilis and Escherichia coli (2007), BMC Microbiol., 7, 69 .
[Kim 2009] Kim, Y.; Li, H.; Binkowski, T.A.; Holzle, D.; Joachimiak, A. Crystal structure of fatty acid/phospholipid synthesis protein PlsX from Enterococcus faecalis (2009), J. Struct. Funct. Genomics, 10, 157-163 .
[Kaczmarzyk 2018] Kaczmarzyk, D.; Cengic, I.; Yao, L.; Hudson, E.P. Diversion of the long-chain acyl-ACP pool in Synechocystis to fatty alcohols through CRISPRi repression of the essential phosphate acyltransferase PlsX (2018), Metab. Eng., 45, 59-66 .
[Lu 2006] Lu, Y.; Zhang, Y.; Grimes, K.; Qi, J.; Lee, R.; Rock, C. Acyl-phosphates initiate membrane phospholipid synthesis in Gram-positive pathogens (2006), Mol. Cell., 23, 765-772 .
[Sastre 2016] Sastre, D.; Bisson-Filho, A.; de Mendoza, D.; Gueiros-Filho, F. Revisiting the cell biology of the acyl-ACP Phosphate transacylase PlsX suggests that the phospholipid synthesis and cell division machineries are not coupled in Bacillus subtilis (2016), Mol. Microbiol., 100, 621-634 .
[Towijit 2018] Towijit, U.; Songruk, N.; Lindblad, P.; Incharoensakdi, A.; Jantaro, S. Co-overexpression of native phospholipid-biosynthetic genes plsX and plsC enhances lipid production in Synechocystis sp. PCC 6803 (2018), Sci. Rep., 8, 13510 .
[Jiang 2020] Jiang, Y.; Qin, M.; Guo, Z. Substrate recognition and catalytic mechanism of the phosphate acyltransferase PlsX from Bacillus subtilis (2020), ChemBioChem, 21, 1-11 .
[Matsumoto 2020] Matsumoto, T.; Awai, K. Adaptations in chloroplast membrane lipid synthesis from synthesis in ancestral cyanobacterial endosymbionts (2020), Biochem. Biophys. Res. Commun., 528, 473-477.
[Zou 2022] Zou, Q.; Dong, H.; Zhu, L.; Cronan, J.E. The Enterococcus faecalis FabT transcription factor regulates fatty acid biosynthesis in response to exogeneous fatty acids (2022), Front. Microbiol., 13, 877582.
[Sastre 2020] Sastre, D.E.; Pulschen, A.A.; Basso, L.G.M.; Benites Pariente, J.S.; Marques Netto, C.G.C.; Machinandiarena, F.; Albanesi, D.; Navarro, M.V.A.S.; de Mendoza, D.; Gueiros-Filho, F.J. The phosphatidic acid pathway enzyme PlsX plays both catalytic and channeling roles in bacterial phospholipid synthesis (2020), J. Biol. Chem., 295, 2148-2159.